EC 6.5.1.2: DNA ligase (NAD+) (BRENDA) (part 2 of 9)
Reaction: ATP + (deoxyribonucleotide)n-3'-hydroxyl + 5'-phospho-(deoxyribonucleotide)m = (deoxyribonucleotide)n+m + AMP + beta-nicotinamide D-nucleotide

Substrates and products:
- NAD+/nicotinamide nucleotide exchange reaction; Escherichia coli [Engler 1982]
- no activity with NADH, NADP, NADPH, ATP and AMP; Escherichia coli [He 2011]
- purified DNA ligase exhibits activity on DNA fragments with cohesive termini, and no activity is detected on blunt-end DNA. DNA ligase promotes the amplification of long DNA fragments from the genomic DNA of Thermotoga maritima; Thermotoga maritima, Thermotoga maritima ATCC 43589 [Le 2010]
- the enzyme is relatively tolerant of 5'-phosphate base mispairs and 5' N:abasic lesions; Escherichia coli [Chauleau 2016]
- ATP + (dT)10 -> ?; Thermus thermophilus [Takahashi 1984]
- ATP + 5'-phosphate terminus of deoxyribonucleotides -> ?; Salmonella enterica subsp. enterica serovar Typhimurium, Bacillus subtilis, Thermus thermophilus, Escherichia coli [Maunders 1993]
- ATP + 5'-phosphoryl termini of poly(dA-dT) -> ?; Thermus thermophilus [Takahashi 1984]
- ATP + acridinium-ester labelled DNA -> ?; Staphylococcus aureus [Gul 2004]
- ATP + DNA -> ?; Melanoplus sanguinipes [Lu 2004]
- ATP + nicked DNA -> ?; Escherichia coli, Thermus scotoductus, Pseudoalteromonas haloplanktis, Aquifex aeolicus, Deinococcus radiodurans [Georlette 2000, Tong 2000, Blasius 2007]
- ATP + nicked DNA -> AMP + diphosphate + ?; Escherichia coli, Thermus scotoductus, Pseudoalteromonas haloplanktis, Aquifex aeolicus [Georlette 2000, Tong 2000, Sriskanda 2001b]
- NAD+ + (deoxyribonucleotide)n + (deoxyribonucleotide)m -> - ? (activity depends on the base pairs on both sides of the nick, T/AAquifex aeolicus); AMP + nicotinamide nucleotide + (deoxyribonucleotide)n+m [Tong 2000]
- NAD+ + (deoxyribonucleotide)n + (deoxyribonucleotide)m -> AMP + beta-nicotinamide D-ribonucleotide + (deoxyribonucleotide)n+m; Staphylococcus aureus, Escherichia coli, Thermus aquaticus, Tequatrovirus T4, Enterococcus faecalis [Han 2009, Luan 2010, Doi 2010, Shuman 2009]
- NAD+ + (deoxyribonucleotide)n + (deoxyribonucleotide)m -> AMP + nicotinamide nucleotide + (deoxyribonucleotide)n+m; Salmonella enterica subsp. enterica serovar Typhimurium, Bacillus subtilis, Escherichia coli, Helicobacter pylori, Thermus thermophilus, Thermus scotoductus, Thermus filiformis, Aquifex pyrophilus, Aquifex aeolicus, Melanoplus sanguinipes, Amsacta moorei entomopoxvirus, Pseudoalteromonas haloplanktis, Thermus aquaticus, Staphylococcus aureus, Geobacillus stearothermophilus, Mycobacterium tuberculosis, Streptomyces coelicolor, Streptomyces coelicolor A3(2), Mycobacterium tuberculosis H37Rv, Streptococcus pneumoniae, Enterococcus faecalis, Deinococcus radiodurans, Haemophilus influenzae, Mycoplasma pneumoniae, Mycoplasma pneumoniae M29, Escherichia coli MG1655, Haemophilus influenzae KW20, Staphylococcus aureus RN4220 [Engler 1982, Panasenko 1978, Modrich 1973, Nozaki 1997, Luo 1996, Jonsson 1994, Lee 2000a, Lim 2001a, Cao 2002, Lee 2000b, Georlette 2000, Lim 2001b, Kaczmarek 2001, Sriskanda 2001a, Sriskanda 2002, Brotz-Oesterhelt 2003, Georlette 2003, Timson 1999, Sriskanda 1999, Sriskanda 2001b, Wilkinson 2003, Singleton 1999, Gong 2004, Zhu 2005, Srivastava 2007]
- NAD+ + (deoxyribonucleotide)n + (deoxyribonucleotide)m -> AMP + nicotinamide nucleotide + (deoxyribonucleotide)n+m; further papers [Vacek 2008, Li 2008, Meier 2008, Wang 2008, Dube 2008, Dwivedi 2008, Le 2008, Mills 2011, Shapiro 2011, Akhoon 2011, He 2011]
- NAD+ + (deoxyribonucleotide)n + (deoxyribonucleotide)m -> AMP + nicotinamide nucleotide + (deoxyribonucleotide)n+m ((dT)8, (dT)10, (dT)12-18); Thermus thermophilus [Takahashi 1984]
- NAD+ + (deoxyribonucleotide)n + (deoxyribonucleotide)m -> AMP + nicotinamide nucleotide + (deoxyribonucleotide)n+m (DNA ligase requires two DNA termini, the 5'-terminus, carrying a phosphate group, and the 3'-terminus, a hydroxyl group. These termini must reside on a double-stranded molecule, DNA:DNA or DNA:RNA. Both strands of the duplex may terminate, in the form of a staggered end or a blunt end, and the ligase then requires a second similar double-stranded terminus to join the two in an intermolecular reaction. Alternatively, the two termini may be provided by a nick in just one strand of a duplex, which the enzyme will then seal); Salmonella enterica subsp. enterica serovar Typhimurium, Bacillus subtilis, Thermus thermophilus, Escherichia coli [Maunders 1993]
- NAD+ + (deoxyribonucleotide)n + (deoxyribonucleotide)m -> AMP + nicotinamide nucleotide + (deoxyribonucleotide)n+m (Hind III digested plasmid); Thermotoga maritima, Thermotoga maritima ATCC 43589 [Le 2010]
- NAD+ + (deoxyribonucleotide)n + (deoxyribonucleotide)m -> AMP + nicotinamide nucleotide + (deoxyribonucleotide)n+m (PvuII endonuclease-digested pBR322 DNA, formation of linear oligomers ranging from dimer through pentamer); Escherichia coli [Zimmerman 1983]
- NAD+ + (deoxyribonucleotide)n + (deoxyribonucleotide)m -> AMP + nicotinamide nucleotide + (deoxyribonucleotide)n+m (acridinium-ester labelled DNA); Staphylococcus aureus [Gul 2004]
- NAD+ + (deoxyribonucleotide)n + (deoxyribonucleotide)m -> AMP + nicotinamide nucleotide + (deoxyribonucleotide)n+m (bacteriophage T5 DNA, which contains single strand interruptions at defined positions in one of the complementary strands); Bacillus amyloliquefaciens [Shibata 1978]
- NAD+ + (deoxyribonucleotide)n + (deoxyribonucleotide)m -> AMP + nicotinamide nucleotide + (deoxyribonucleotide)n+m (blunt-end ligation in presence of macromolecular solutes, inactive in absence); Escherichia coli [Zimmerman 1983]
- NAD+ + (deoxyribonucleotide)n + (deoxyribonucleotide)m -> AMP + nicotinamide nucleotide + (deoxyribonucleotide)n+m (blunt-end ligation, intermolecular joining to yield linear oligomers, but no circular DNA forms in presence of high concentrations of polyethylene glycols); Thermus thermophilus [Takahashi 1986]
- NAD+ + (deoxyribonucleotide)n + (deoxyribonucleotide)m -> AMP + nicotinamide nucleotide + (deoxyribonucleotide)n+m (catalyzes the joining of polynucleotide strands provided they have juxtaposed 3'-hydroxyl and 5'-phosphoryl end groups aligned in a duplex structure: e.g. annealed ends of lamdda DNA, endogenous nicks in T5 DNA, interruptions created by the action of pancreatic DNAse, annealed fragments generated by the staggered cutting action of some restriction endonucleases); Escherichia coli [Engler 1982]
- NAD+ + (deoxyribonucleotide)n + (deoxyribonucleotide)m -> AMP + nicotinamide nucleotide + (deoxyribonucleotide)n+m (cohesive ends of restriction endonuclease digested lambda-DNA); Thermus thermophilus HB8 [Muerhoff 2004]
- NAD+ + (deoxyribonucleotide)n + (deoxyribonucleotide)m -> AMP + nicotinamide nucleotide + (deoxyribonucleotide)n+m (cohesive-end DNA restriction fragments); Thermus thermophilus [Takahashi 1984]
- NAD+ + (deoxyribonucleotide)n + (deoxyribonucleotide)m -> AMP + nicotinamide nucleotide + (deoxyribonucleotide)n+m (formation of linear oligomers by intermolecular blunt-end ligation in presence of high concentrations of polymer polyethylene glycol); Escherichia coli [Hayashi 1985]
- NAD+ + (deoxyribonucleotide)n + (deoxyribonucleotide)m -> AMP + nicotinamide nucleotide + (deoxyribonucleotide)n+m (formation of linear oligomers by intermolecular cohesive-end ligation); Escherichia coli [Hayashi 1985]
- NAD+ + (deoxyribonucleotide)n + (deoxyribonucleotide)m -> AMP + nicotinamide nucleotide + (deoxyribonucleotide)n+m (in addition to the unique N-terminal domain Ia that stimulates ligase-AMP formation, there are three C-terminal domains that extend from the OB domain: a small zinc-binding (Zn) domain, a helix-hairpin-helix domain, and a BRCA1 C-terminal domain); Escherichia coli, Enterococcus faecalis, Thermus filiformis [Pascal 2008]
- NAD+ + (deoxyribonucleotide)n + (deoxyribonucleotide)m -> AMP + nicotinamide nucleotide + (deoxyribonucleotide)n+m (joining of 5'-phosphoryl terminus of DNA chain to the 3'-hydroxyl terminus of RNA); Escherichia coli [Engler 1982]
- NAD+ + (deoxyribonucleotide)n + (deoxyribonucleotide)m -> AMP + nicotinamide nucleotide + (deoxyribonucleotide)n+m (joining of a single-strand-scission in double-stranded DNA); Bacillus amyloliquefaciens [Shibata 1978]
- NAD+ + (deoxyribonucleotide)n + (deoxyribonucleotide)m -> AMP + nicotinamide nucleotide + (deoxyribonucleotide)n+m (joining of the 5'-phosphoryl of a DNA chain to the 3'-hydroxyl of an RNA molecule in two ways: 1. Oligo(A) is joined to the 5'-phosphoryl of oligo(dA) on a poly(dT) template strand. 2. the enzyme can circularize poly[d(A-T)]pU in which UMP occupies the 3'-hydroxyl terminal position); Escherichia coli [Higgins 1979]
- NAD+ + (deoxyribonucleotide)n + (deoxyribonucleotide)m -> AMP + nicotinamide nucleotide + (deoxyribonucleotide)n+m (joins oligo(dT) that is base-paired to poly(dA) or oligo(dA) base-paired to poly(dT)); Escherichia coli [Higgins 1979]
- NAD+ + (deoxyribonucleotide)n + (deoxyribonucleotide)m -> AMP + nicotinamide nucleotide + (deoxyribonucleotide)n+m (nick-closing activity); Thermus thermophilus, Thermus scotoductus, Rhodothermus marinus [Takahashi 1984, Thorbjarnardottir 1995]
- NAD+ + (deoxyribonucleotide)n + (deoxyribonucleotide)m -> AMP + nicotinamide nucleotide + (deoxyribonucleotide)n+m (no ligation of blunt-ended or flush-ended DNAs); Escherichia coli [Maunders 1993]
- NAD+ + (deoxyribonucleotide)n + (deoxyribonucleotide)m -> AMP + nicotinamide nucleotide + (deoxyribonucleotide)n+m (oligonucleotides as short as six or seven in length can be joined if annealed to long complementary deoxyribonucleotides); Escherichia coli [Engler 1982]
- NAD+ + (deoxyribonucleotide)n + (deoxyribonucleotide)m -> AMP + nicotinamide nucleotide + (deoxyribonucleotide)n+m (the enzyme seals sticky ends efficiently, but has little activity on 1-nucleotide gap or blunt-ended DNA substrates even in presence of polyethylene glycol. MsEPV DNA ligase readily joins DNA nicks with mismatches at either side of the nick junction, except for mismatches at the nick junction containing an A base in the template strand (A/A, G/A, and C/A). The enzyme can join DNA probes on RNA templates. MsEPV DNA ligase joins mismatches at the 3' side of the nick more frequently than at the 5' side of the nick on an RNA template. No activity with ATP); Melanoplus sanguinipes [Lu 2004]
- NAD+ + (deoxyribonucleotide)n + (deoxyribonucleotide)m -> AMP + nicotinamide nucleotide + (deoxyribonucleotide)n+m (the self-complementary polymer, poly(dA-dT), forms a looped-back structure that DNA ligase can join to yield a circular molecule); Escherichia coli [Engler 1982]
- NAD+ + (deoxyribonucleotide)n + (deoxyribonucleotide)m DNA-repair, phosphodiester bond formation between adjacent 5'-phosphate and 3'-hydroxyl groups in double-stranded DNA; products: AMP + nicotinamide nucleotide + (deoxyribonucleotide)n+m; Thermus filiformis [Lee 2000a]
- NAD+ + 5'-d(ACCATTCCTGATTCTAAGTG)-3' + 5'-d(CTCAGGTCGACAGTCTGCGG)-3' -> ? (100% ligation efficiency); Thermus aquaticus, Tequatrovirus T4 [Doi 2010]
- NAD+ + 5'-d(GCCATTCCTGATTCTAAGTG)-3' + 5'-d(CTCAGGTCGACAGTCTGCGG)-3' -> ? (100% ligation efficiency); Thermus aquaticus, Tequatrovirus T4 [Doi 2010]
- NAD+ + deoxyribonucleotide -> AMP + nicotinamide nucleotide + (deoxyribonucleotide)n+m; Wolbachia endosymbiont of Brugia malayi [Shrivastava 2012]
- NADH + (deoxyribonucleotide)n + (deoxyribonucleotide)m -> ? (NADH has a significantly higher Km as NAD+); Escherichia coli [Engler 1982]
- Thionicotinamide derivative of NAD+ + (deoxyribonucleotide)n + (deoxyribonucleotide)m -> ? (significantly higher Km as NAD+); Escherichia coli [Engler 1982]

Cofactors:
- does not require ATP as cofactor; Thermotoga maritima [Le 2010]
- no activity with ATP; Melanoplus sanguinipes [Lu 2004]
- NAD+; Staphylococcus aureus, Melanoplus sanguinipes, Mycobacterium tuberculosis, Escherichia coli, Enterococcus faecalis, Thermus filiformis, Streptococcus pneumoniae, Geobacillus stearothermophilus, Brachyspira hyodysenteriae, Amsacta moorei entomopoxvirus, Acanthamoeba polyphaga Mimivirus, Aquifex aeolicus VF5, Sorangium cellulosum, Acidithiobacillus ferrooxidans ATCC 23270, Melanoplus sanguinipes entomopoxvirus, Invertebrate iridescent virus 6, Aedes taeniorhynchus iridescent virus, Ralstonia phage phiRSL1, Lentisphaera araneosa HTCC2155, Marinobacter sp. ELB17, Desulfatibacillum alkenivorans AK-01, Desulfuromonas acetoxidans DSM 684, Natronomonas pharaonis DSM 2160, Haloquadratum walsbyi DSM 16790, Ostreococcus lucimarinus CCE9901, Rickettsia felis URRWXCal2, Methylacidiphilum infernorum V4, Nitratiruptor sp. SB155-2, Candidatus Blochmannia floridanus, Leptotrichia buccalis C-1013-b, Dictyostelium discoideum AX4, Borrelia hermsii HS1, Bacillus thuringiensis Bt407, Clostridium carboxidivorans P7, Plesiocystis pacifica SIR-1, Thermus aquaticus, Tequatrovirus T4, Haemophilus influenzae, Mycoplasma pneumoniae, Wolbachia sp. subsp. Brugia malayi, Gluconobacter oxydans, Desulfovibrio vulgaris, Thermotoga maritima, Syntrophotalea carbinolica, Oleidesulfovibrio alaskensis, Synechococcus elongatus, Lawsonia intracellularis, Haloferax volcanii [Gul 2004, Lu 2004, Gong 2004, Li 2008, Pascal 2008, Meier 2008, Dube 2008, Dwivedi 2008, Han 2009, Luan 2010, Yutin 2009, Doi 2010, Shuman 2009, Singh 2010, Mills 2011, Shapiro 2011, Akhoon 2011, Jiang 2014, Shrivastava 2015, Murphy-Benenato 2015, Pergolizzi 2016, Shapiro 2014, Sorci 2014, Giroux 2015, Korycka-Machala 2017]
- NAD+; further papers [Chauleau 2016, Yadav 2015, Pergolizzi 2015, Hale 2015]
- NAD+ (NAD+ presence is essential for exhibiting DNA ligase activity); Thermus aquaticus, Thermus thermophilus [Ignatov 2009]
- NAD+ (dependent on); Escherichia coli, Deinococcus radiodurans [Vacek 2008, Le 2008]
- NAD+ (in the presence of NAD+, Escherichia coli DNA ligase is activated); Escherichia coli [He 2011]
- NAD+ (required); Aquifex pyrophilus, Bacillus subtilis, Aquifex aeolicus, Melanoplus sanguinipes, Amsacta moorei entomopoxvirus, Thermus filiformis, Escherichia coli, Thermus scotoductus, Pseudoalteromonas haloplanktis, Thermus aquaticus, Geobacillus stearothermophilus, Mycobacterium tuberculosis, Streptomyces coelicolor [Lim 2001a, Cao 2002, Lee 2000b, Georlette 2000, Lim 2001b, Sriskanda 2002, Brotz-Oesterhelt 2003, Timson 1999, Sriskanda 1999, Wilkinson 2003, Singleton 1999]
- NAD+ (required, binding of cofactor induces conformational rearangement within the active site); Escherichia coli, Thermus scotoductus [Georlette 2003]
- NAD+ (required, highest activity 0.005-0.1 mM); Amsacta moorei entomopoxvirus [Sriskanda 2001a]
- NAD+ (required, highest activity 0.007-0.06 mM); Escherichia coli [Sriskanda 2001b]
- NAD+ (required, highest activity at 0.03 mM); Staphylococcus aureus [Kaczmarek 2001]
- NAD+ (required, highest activity at 0.5 mM); Aquifex aeolicus [Tong 2000]
- NAD+ (required, optimal activity at 1 mM NAD+); Thermotoga maritima [Le 2010]
- NAD+ dependent on; Escherichia coli [Wang 2008]
- NAD+ required; Thermus filiformis [Lee 2000a]

Metals and ions:
- Ca2+, Zn2+ and Cu2+ have no effect on activity; Amsacta moorei entomopoxvirus [Sriskanda 2001a]
- no zinc binding motif as known from most bacterial DNA-ligases; Amsacta moorei entomopoxvirus [Sriskanda 2001a]
- no zinc-binding motif as known for bacterial DNA-ligase; Melanoplus sanguinipes, Amsacta moorei entomopoxvirus [Cao 2002]
- Ca2+ (10fold lower activation than Mn2+, maximal activity at 2 mM); Deinococcus radiodurans [Blasius 2007]
- Ca2+ (40% of activity obtained with Mg2+); Aquifex pyrophilus [Lim 2001b]
- Ca2+ (60% as active as Mg2+ in activation as reported in one study, no activity in another); Escherichia coli [Engler 1982, Maunders 1993]
- Ca2+ (activates wild-type enzyme and mutant enzyme DELTA582-667); Thermus filiformis [Jeon 2004]
- Ca2+ (in presence of Ca2+ MtuLigA is able to carry out the first two steps of ligation reaction that is the transfer of AMP to enzyme from NAD+ and further transfer of it to substrate to form DNA-adenylate intermediate. Ca2+ can not support nick closure activity); Mycobacterium tuberculosis [Srivastava 2007]
- Ca2+ (supports formation of DNA-adenylate intermediate); Aquifex aeolicus [Tong 2000]
- Ca2+ (the enzyme requires a divalent cation like Ca2+, optimal activity at about 20 mM Ca2+); Thermotoga maritima [Le 2010]
- Co2+ (25% of the activity with Mg2+); Escherichia coli [Sriskanda 2001b]
- Co2+ (can partially substitute for Mg2+); Amsacta moorei entomopoxvirus [Sriskanda 2001a]
- Co2+ (no activity observed in the presence of); Wolbachia endosymbiont of Brugia malayi [Shrivastava 2012]
- Cu2+ (30% of activity obtained with Mg2+); Aquifex pyrophilus [Lim 2001b]
- K+; Thermus thermophilus [Maunders 1993]
- K+ (25 mM, stimulates activity); Pseudoalteromonas haloplanktis [Georlette 2000]
- K+ (activates at 1-150 mM); Thermus thermophilus [Takahashi 1984]
- K+ (highest activity below 10 mM); Thermus aquaticus [Lim 2001b]
- K+ (stimulates); Escherichia coli [Maunders 1993]
- K+ (stimulates at low concentrations); Escherichia coli [Engler 1982]
- KCl (enzymatic activity increased in the presence of monovalent cations, maximal activity at 25 mM NaCl); Wolbachia endosymbiont of Brugia malayi [Shrivastava 2012]
- KCl (no activity is detected in the absence of KCl. Maximum activity at 3.2 M KCl, close to the intracellular KCl concentration of Haloferax volcanii cells); Haloferax volcanii [Poidevin 2006]
- KCl (stimulation by 300 mM KCl, in 10% w/v polyethylene glycol 6000 solution or 150-300 mM KCl in 15% polyethylene glycol 6000 solution. Stimulation of intermolecular blunt end ligation by 150-250 mM KCl in 15% polyethylene glycol 600 solution); Escherichia coli [Hayashi 1985]
- Mg2+ (1-10 mM, required); Escherichia coli [Sriskanda 2001b]
- Mg2+ (10fold lower activation than Mn2+, maximal activity at 1 mM); Deinococcus radiodurans [Blasius 2007]
- Mg2+ (5 mM); Aquifex aeolicus [Tong 2000]
- Mg2+ (Mg2+ activates at 4.0 mM); Escherichia coli [Li 2008]
- Mg2+ (best metal-activator of wild-type enzyme and mutant enzyme DELTA582-667); Thermus filiformis [Jeon 2004]
- Mg2+ (divalent cation required, optimal concentration: 10 mM); Mycobacterium tuberculosis [Srivastava 2007]
- Mg2+ (highest activity at 5 mM); Amsacta moorei entomopoxvirus [Sriskanda 2001a]
- Mg2+ (optimal concentration: 1-3 mM); Escherichia coli [Engler 1982, Maunders 1993]
- Mg2+ (optimal concentration: 5-9 mM); Thermus thermophilus [Takahashi 1984]
- Mg2+ (optimum concentration at 5 mM); Deinococcus radiodurans [Le 2008]
- Mg2+ (or Mn2+ required, maximal activity at 10-15 mM); Melanoplus sanguinipes [Lu 2004]
- Mg2+ (required); Thermus filiformis, Pseudoalteromonas haloplanktis, Aquifex pyrophilus [Lee 2000b, Georlette 2000, Lim 2001b]
- Mg2+ (required for activity, maximal activity occurs with 10-20 mM MgCl2 in the presence of 30 mM each of KCl and (NH4)2SO4); Haemophilus influenzae [Shapiro 2011]
- Mg2+ (requires divalent cations, Mn2+ or Mg2+); Escherichia coli, Thermus thermophilus [Engler 1982, Maunders 1993, Takahashi 1984]
- Mg2+ (the enzyme requires a divalent cation like Mg2+, optimal activity at about 20 mM Mg2+); Thermotoga maritima [Le 2010]
- MgCl2 (highest activity: 10 mM MgCl2); Wolbachia endosymbiont of Brugia malayi [Shrivastava 2012]
- Mn2+ (1-10 mM, required); Escherichia coli [Sriskanda 2001b]
- Mn2+ (5 mM, most effective metal cofactor); Aquifex aeolicus [Tong 2000]
- Mn2+ (50% of activity obtained with Mg2+); Aquifex pyrophilus [Lim 2001b]
- Mn2+ (activates wild-type enzyme and mutant enzyme DELTA582-667); Thermus filiformis [Jeon 2004]
- Mn2+ (activation at 0.2-1.0 mM, inhibition at higher concentration); Escherichia coli [Maunders 1993]
- Mn2+ (can partially substitute for Mg2+); Amsacta moorei entomopoxvirus [Sriskanda 2001a]
- Mn2+ (optimal concentration: 3-6 mM); Thermus thermophilus [Takahashi 1984]
- Mn2+ (or Mg2+ required, maximal activity at 1 mM); Melanoplus sanguinipes [Lu 2004]
- Mn2+ (preference for Mn2+ as cofactor, maximal activity at 1 mM); Deinococcus radiodurans [Blasius 2007]
- Mn2+ (requires divalent cations, Mn2+ or Mg2+); Escherichia coli, Thermus thermophilus [Engler 1982, Maunders 1993, Takahashi 1984]
- Mn2+ (the enzyme requires a divalent cation like Mn2+, maximal activity at 3 mM Mn2+); Thermotoga maritima [Le 2010]
- Na+ (inhibitory); Thermus aquaticus [Lim 2001b]
- NaCl (enzymatic activity increased in the presence of monovalent cations, maximal activity at 5 mM NaCl); Wolbachia endosymbiont of Brugia malayi [Shrivastava 2012]
- NaCl (stimulation of intermolecular cohesive-end ligation by 200 mM NaCl, in 10% w/v polyethylene glycol 6000 solution, or 100-200 mM NaCl in 15% polyethylene glycol 6000 solution. Stimulation of intermolecular blunt end ligation by 100-150 mM NaCl in 15% polyethylene glycol 600 solution); Escherichia coli [Hayashi 1985]
- NH4+; Thermus thermophilus [Maunders 1993]
- NH4+ (10 mM, stimulates activity); Pseudoalteromonas haloplanktis [Georlette 2000]
- NH4+ (activates at 1-150 mM); Thermus thermophilus [Takahashi 1984]
- NH4+ (highest activity below 10 mM); Thermus aquaticus [Lim 2001b]
- NH4+ (stimulates); Escherichia coli [Maunders 1993]
- NH4+ (stimulates at low concentrations); Escherichia coli [Engler 1982]
- NH4+ (stimulates enzyme activity at 10 mM); Escherichia coli [Chauleau 2016]

References:
[Engler 1982] Engler, M.J.; Richardson, C.C. DNA ligases (1982), The Enzymes, 3rd Ed. (Boyer, P. D. , ed. ), 15, 3-29.
[Maunders 1993] Maunders, M.J. DNA and RNA ligases (EC 6.5.1.1, EC 6.5.1.2, and EC 6.5.1.3) (1993), Methods Mol. Biol., 16, 213-230.
[Takahashi 1986] Takahashi, M.; Uchida, T. Thermophilic HB8 DNA ligase: effects of polyethylene glycols and polyamines on blunt-end ligation of DNA (1986), J. Biochem., 100, 123-131.
[Hayashi 1985] Hayashi, K.; Nakazawa, M.; Ishizaki, Y.; Hiraoka, N.; Obayashi, A. Stimulation of intermolecular ligation with E. coli DNA ligase by high concentrations of monovalent cations in polyethylene glycol solutions (1985), Nucleic Acids Res., 13, 7979-7992.
[Takahashi 1984] Takahashi, M.; Yamaguchi, E.; Uchida, T. Thermophilic DNA ligase. Purification and properties of the enzyme from Thermus thermophilus HB8 (1984), J. Biol. Chem., 259, 10041-10047.
[Zimmerman 1983] Zimmerman, S.B.; Pheiffer, B.H. Macromolecular crowding allows blunt-end ligation by DNA ligases from rat liver or Escherichia coli (1983), Proc. Natl. Acad. Sci. USA, 80, 5852-5856.
[Higgins 1979] Higgins, N.P.; Cozzarelli, N.R. DNA-joining enzymes: A review (1979), Methods Enzymol., 68, 50-71.
[Shibata 1978] Shibata, T.; Hayase, E.; Ando, T. Simultaneous preparation of a DNA ligase and restriction endonucleases from Bacillus amyloliquefaciens (1978), Agric. Biol. Chem., 42, 1613-1615.
[Panasenko 1978] Panasenko, S.M.; Alazard, R.J.; Lehman, I.R. A simple, three-step procedure for the large scale purification of DNA ligase from a hybrid lysogen constructed in vitro (1978), J. Biol. Chem., 253, 4590-4592.
[Modrich 1973] Modrich, P.; Anraku, Y.; Lehman, I.R. Deoxyribonucleic acid ligase. Isolation and physical characterization of the homogenous enzyme from Escherichia coli (1973), J. Biol. Chem., 248, 7475-7501.
[Nozaki 1997] Nozaki, T.; Masutani, M.; Noda, T.; Saito, D.; Sugiyama, T.; Takato, T.; Wakabayashi, K.; Nakagama, H.; Sugimura, T. Helicobacter pylori extracts exhibit nicotinamide adenine dinucleotide-derived adenylation but not mono(adenosine 5'-diphosphate-ribosyl)ation of DNA ligase (1997), Jpn. J. Cancer Res., 88, 921-924.
[Luo 1996] Luo, J.; Barany, F. Identification of essential residues in Thermus thermophilus DNA ligase (1996), Nucleic Acids Res., 24, 3079-3085.
[Thorbjarnardottir 1995] Thorbjarnardottir, S.H.; Jonsson, Z.O.; Andresson, O.S.; Kristjansson, J.K.; Eggertsson, G.; Palsdottir, A. Cloning sequence analysis of the DNA ligase-encoding gene of Rhodothermus marinus, and overproduction, purification and characterization of two thermophilic DNA ligase (1995), Gene, 161, 1-6.
[Jonsson 1994] Jonsson, Z.O.; Thorbjarnardottir, S.H.; Eggertsson, G.; Palsdottir, A. Sequence of the DNA ligase-encoding gene from thermus scotoductus and conserved motifs in DNA ligases (1994), Gene, 151, 177-180.
[Lee 2000a] Lee, J.Y.; Kim, H.K.; Chang, C.; Eom, S.H.; Hwang, K.Y.; Cho, Y.; Yu, Y.G.; Ryu, S.E.; Kwon, S.T.; Suh, S.W. Crystallization and preliminary x-ray crystallographic analysis of NAD+-dependent DNA ligase from Thermus filiformis (2000), Acta Crystallogr. Sect. D, D56, 357-358.
[Lim 2001a] Lim, J.H.; Choi, J.; Kim, W.; Ahn, B.Y.; Han, Y.S. Mutational analyses of Aquifex pyrophilus DNA ligase define essential domains for self-adenylation and DNA binding activity (2001), Arch. Biochem. Biophys., 388, 253-260.
[Cao 2002] Cao, W. DNA ligases: Structure, function and mechanism (2002), Curr. Org. Chem., 6, 827-839.
[Lee 2000b] Lee, J.Y.; Chang, C.; Song, H.K.; Moon, J.; Yang, J.K.; Kim, H.K.; Kwon, S.T.; Suh, S.W. Crystal structure of NAD+-dependent DNA ligase: modular architecture and functional implications (2000), EMBO J., 19, 1119-1129.
[Georlette 2000] Georlette, D.; Jonsson, Z.O.; Van Petegem, F.; Chessa, J.P.; Van Beeumen, J.; Hubscher, U.; Gerday, C. A DNA ligase from the psychrophile Pseudoalteromonas haloplanktis gives insights into the adaptation of proteins to low temperatures (2000), Eur. J. Biochem., 267, 3502-3512.
[Lim 2001b] Lim, J.H.; Choi, J.; Han, S.J.; Kim, S.H.; Hwang, H.Z.; Jin, D.K.; Ahn, B.Y.; Han, Y.S. Molecular cloning and characterization of thermostable DNA ligase from Aquifex pyrophilus, a hyperthermophilic bacterium (2001), Extremophiles, 5, 161-168.
[Kaczmarek 2001] Kaczmarek, F.S.; Zaniewski, R.P.; Gootz, T.D.; Danley, D.E.; Mansour, M.N.; Griffor, M.; Kamath, A.V.; Cronan, M.; Mueller, J.; Sun, D.; Martin, P.K.; Benton, B.; McDowell, L.; Biek, D.; Schmid, M.B. Cloning and functional characterization of an NAD(+)-dependent DNA ligase from Staphylococcus aureus (2001), J. Bacteriol., 183, 3016-3024.
[Sriskanda 2001a] Sriskanda, V.; Moyer, R.W.; Shuman, S. NAD+-dependent DNA ligase encoded by a eukaryotic virus (2001), J. Biol. Chem., 276, 36100-36109.
[Sriskanda 2002] Sriskanda, V.; Shuman, S. Conserved residues in domain Ia are required for the reaction of Escherichia coli DNA ligase with NAD+ (2002), J. Biol. Chem., 277, 9695-9700.
[Brotz-Oesterhelt 2003] Brotz-Oesterhelt, H.; Knezevic, I.; Bartel, S.; Lampe, T.; Warnecke-Eberz, U.; Ziegelbauer, K.; Habich, D.; Labischinski, H. Specific and potent inhibition of NAD+-dependent DNA ligase by pyridochromanones (2003), J. Biol. Chem., 278, 39435-39442.
[Georlette 2003] Georlette, D.; Blaise, V.; Dohmen, C.; Bouillenne, F.; Damien, B.; Depiereux, E.; Gerday, C.; Uversky, V.N.; Feller, G. Cofactor Binding modulates the conformational stabilities and unfolding patterns of NAD+-dependent DNA ligases from Escherichia coli and Thermus scotoductus (2003), J. Biol. Chem., 278, 49945-49953.
[Timson 1999] Timson, D.J.; Wigley, D.B. Functional domains of an NAD+-dependent DNA ligase (1999), J. Mol. Biol., 285, 73-83.
[Sriskanda 1999] Sriskanda, V.; Schwer, B.; Ho, C.K.; Shuman, S. Mutational analysis of Escherichia coli DNA ligase identifies amino acids required for nick-ligation in vitro and for in vivo complementation of the growth of yeast cells deleted for CDC9 and LIG4 (1999), Nucleic Acids Res., 27, 3953-3963.
[Tong 2000] Tong, J.; Barany, F.; Cao, W. Ligation reaction specificities of an NAD+-dependent DNA ligase from the hyperthermophile Aquifex aeolicus (2000), Nucleic Acids Res., 28, 1447-1454.
[Sriskanda 2001b] Sriskanda, V.; Shuman, S. A second NAD+-dependent DNA ligase (LigB) in Escherichia coli (2001), Nucleic Acids Res., 29, 4930-4934.
[Wilkinson 2003] Wilkinson, A.; Sayer, H.; Bullard, D.; Smith, A.; Day, J.; Kieser, T.; Bowater, R. NAD+-dependent DNA ligases of Mycobacterium tuberculosis and Streptomyces coelicolor (2003), Proteins Struct. Funct. Genet., 51, 321-326.
[Singleton 1999] Singleton, M.R.; Hakansson, K.; Timson, D.J.; Wigley, D.B. Structure of the adenylation domain of an NAD+-dependent DNA ligase (1999), Structure, 7, 35-42.
[Gul 2004] Gul, S.; Brown, R.; May, E.; Mazzulla, M.; Smyth, M.G.; Berry, C.; Morby, A.; Powell, D.J. Staphylococcus aureus DNA ligase: characterization of its kinetics of catalysis and development of a high-throughput screening compatible chemiluminescent hybridization protection assay (2004), Biochem. J., 383, 551-559.
[Lu 2004] Lu, J.; Tong, J.; Feng, H.; Huang, J.; Afonso, C.L.; Rock, D.L.; Barany, F.; Cao, W. Unique ligation properties of eukaryotic NAD+-dependent DNA ligase from Melanoplus sanguinipes entomopoxvirus (2004), Biochim. Biophys. Acta, 1701, 37-48.
[Jeon 2004] Jeon, H.J.; Shin, H.J.; Choi, J.J.; Hoe, H.S.; Kim, H.K.; Suh, S.W.; Kwon, S.T. Mutational analyses of the thermostable NAD+-dependent DNA ligase from Thermus filiformis (2004), FEMS Microbiol. Lett., 237, 111-118.
[Gong 2004] Gong, C.; Martins, A.; Bongiorno, P.; Glickman, M.; Shuman, S. Biochemical and genetic analysis of the four DNA ligases of mycobacteria (2004), J. Biol. Chem., 279, 20594-20606.
[Zhu 2005] Zhu, H.; Shuman, S. Structure-guided mutational analysis of the nucleotidyltransferase domain of Escherichia coli NAD+-dependent DNA ligase (LigA) (2005), J. Biol. Chem., 280, 12137-12144.
[Muerhoff 2004] Muerhoff, A.S.; Dawson, G.J.; Desai, S.M. A non-isotopic method for the determination of activity of the thermostable NAD-dependent DNA ligase from Thermus thermophilus HB8 (2004), J. Virol. Methods, 119, 171-176.
[Poidevin 2006] Poidevin, L.; MacNeill, S.A. Biochemical characterisation of LigN, an NAD+-dependent DNA ligase from the halophilic euryarchaeon Haloferax volcanii that displays maximal in vitro activity at high salt concentrations (2006), BMC Mol. Biol., 7, 44.
[Blasius 2007] Blasius, M.; Buob, R.; Shevelev, I.V.; Hubscher, U. Enzymes involved in DNA ligation and end-healing in the radioresistant bacterium Deinococcus radiodurans (2007), BMC Mol. Biol., 8, 69.
[Srivastava 2007] Srivastava, S.K.; Dube, D.; Kukshal, V.; Jha, A.K.; Hajela, K.; Ramachandran, R. NAD+-dependent DNA ligase (Rv3014c) from Mycobacterium tuberculosis: novel structure-function relationship and identification of a specific inhibitor (2007), Proteins, 69, 97-111.
[Vacek 2008] Vacek, J.; Cahova, K.; Palecek, E.; Bullard, D.R.; Lavesa-Curto, M.; Bowater, R.P.; Fojta, M. Label-free electrochemical monitoring of DNA ligase activity (2008), Anal. Chem., 80, 7609-7613.
[Li 2008] Li, J.; Jiang, J.H.; Xu, X.M.; Chu, X.; Jiang, C.; Shen, G.; Yu, R.Q. Simultaneous identification of point mutations via DNA ligase-mediated gold nanoparticle assembly (2008), Analyst, 133, 939-945.
[Pascal 2008] Pascal, J.M. DNA and RNA ligases: structural variations and shared mechanisms (2008), Curr. Opin. Struct. Biol., 18, 96-105.
[Meier 2008] Meier, T.I.; Yan, D.; Peery, R.B.; McAllister, K.A.; Zook, C.; Peng, S.B.; Zhao, G. Identification and characterization of an inhibitor specific to bacterial NAD+-dependent DNA ligases (2008), FEBS J., 275, 5258-5271.
[Wang 2008] Wang, L.K.; Nair, P.A.; Shuman, S. Structure-guided mutational analysis of the OB, HhH, and BRCT domains of Escherichia coli DNA ligase (2008), J. Biol. Chem., 283, 23343-23352.
[Dube 2008] Dube, D.; Kukshal, V.; Srivastava, S.K.; Tripathi, R.P.; Ramachandran, R. NAD+-dependent DNA ligase (Rv3014c) from M. tuberculosis: Strategies for inhibitor design (2008), Med. Chem. Res., 17, 189-198.
[Dwivedi 2008] Dwivedi, N.; Dube, D.; Pandey, J.; Singh, B.; Kukshal, V.; Ramachandran, R.; Tripathi, R.P. NAD+-dependent DNA ligase: a novel target waiting for the right inhibitor (2008), Med. Res. Rev., 28, 545-568.
[Le 2008] Le, D.; Hua, X.; Huang, L.; Gao, G.; Lu, H.; Xu, Z.; Tian, B.; Hua, Y. Biochemical characterization of two DNA ligases from Deinococcus radiodurans (2008), Protein Pept. Lett., 15, 600-605.
[Han 2009] Han, S.; Chang, J.S.; Griffor, M. Structure of the adenylation domain of NAD+-dependent DNA ligase from Staphylococcus aureus (2009), Acta Crystallogr. Sect. F, 65, 1078-1082.
[Luan 2010] Luan, Q.; Xue, Y.; Yao, X.; Lu, W. Hairpin DNA probe based surface plasmon resonance biosensor used for the activity assay of E. coli DNA ligase (2010), Analyst, 135, 414-418.
[Ignatov 2009] Ignatov, K.B.; Kramarov, V.M. DNA ligases from thermophilic bacteria enhance PCR amplification of long DNA sequences (2009), Biochemistry, 74, 557-561.
[Yutin 2009] Yutin, N.; Koonin, E.V. Evolution of DNA ligases of nucleo-cytoplasmic large DNA viruses of eukaryotes: a case of hidden complexity (2009), Biol. Direct, 4, 51.
[Doi 2010] Doi, A.; Pack, S.P.; Makino, K. Comparison of the molecular influences of NO-induced lesions in DNA strands on the reactivity of polynucleotide kinases, DNA ligases and DNA polymerases (2010), J. Biochem., 147, 697-703.
[Shuman 2009] Shuman, S. DNA ligases: progress and prospects (2009), J. Biol. Chem., 284, 17365-17369.
[Singh 2010] Singh, V.; Somvanshi, P. Toward the virtual screening of potential drugs in the homology modeled NAD+ dependent DNA ligase from Mycobacterium tuberculosis (2010), Protein Pept. Lett., 17, 269-276.
[Mills 2011] Mills, S.D.; Eakin, A.E.; Buurman, E.T.; Newman, J.V.; Gao, N.; Huynh, H.; Johnson, K.D.; Lahiri, S.; Shapiro, A.B.; Walkup, G.K.; Yang, W.; Stokes, S.S. Novel bacterial NAD+-dependent DNA ligase inhibitors with broad-spectrum activity and antibacterial efficacy in vivo (2011), Antimicrob. Agents Chemother., 55, 1088-1096.
[Le 2010] Le, Y.; Peng, J.; Pei, J.; Li, H.; Duan, Z.; Shao, W. Properties of an NAD+-dependent DNA ligase from the hyperthermophile Thermotoga maritima and its application in PCR amplification of long DNA fragments (2010), Enzyme Microb. Technol., 46, 113-117.
[Shapiro 2011] Shapiro, A.B.; Eakin, A.E.; Walkup, G.K.; Rivin, O. A high-throughput fluorescence resonance energy transfer-based assay for DNA ligase (2011), J. Biomol. Screen., 16, 486-493.
[Akhoon 2011] Akhoon, B.A.; Gupta, S.K.; Dhaliwal, G.; Srivastava, M.; Gupta, S.K. Virtual screening of specific chemical compounds by exploring E.coli NAD+-dependent DNA ligase as a target for antibacterial drug discovery (2011), J. Mol. Model., 17, 265-273.
[He 2011] He, X.; Ni, X.; Wang, Y.; Wang, K.; Jian, L. Electrochemical detection of nicotinamide adenine dinucleotide based on molecular beacon-like DNA and E. coli DNA ligase (2011), Talanta, 83, 937-942.
[Shrivastava 2012] Shrivastava, N.; Nag, J.K.; Misra-Bhattacharya, S. Molecular characterization of NAD+-dependent DNA ligase from Wolbachia endosymbiont of lymphatic filarial parasite Brugia malayi (2012), PLoS ONE, 7, e41113.
[Jiang 2014] Jiang, C.; Kan, Y.Y.; Jiang, J.H.; Yu, R.Q. A simple and highly sensitive DNAzyme-based assay for nicotinamide adenine dinucleotide by ligase-mediated inhibition of strand displacement amplification (2014), Anal. Chim. Acta, 844, 70-74 .
[Shrivastava 2015] Shrivastava, N.; Nag, J.K.; Pandey, J.; Tripathi, R.P.; Shah, P.; Siddiqi, M.I.; Misra-Bhattacharya, S. Homology modeling of NAD+-dependent DNA ligase of the Wolbachia endosymbiont of Brugia malayi and its drug target potential using dispiro-cycloalkanones (2015), Antimicrob. Agents Chemother., 59, 3736-3747 .
[Murphy-Benenato 2015] Murphy-Benenato, K.E.; Gingipalli, L.; Boriack-Sjodin, P.A.; Martinez-Botella, G.; Carcanague, D.; Eyermann, C.J.; Gowravaram, M.; Harang, J.; Hale, M.R.; Ioannidis, G.; Jahic, H.; Johnstone, M.; Kutschke, A.; Laganas, V.A.; Loch, J.T.; Miller, M.D.; Oguto, H.; Patel, S.J. Negishi cross-coupling enabled synthesis of novel NAD+-dependent DNA ligase inhibitors and SAR development (2015), Bioorg. Med. Chem. Lett., 25, 5172-5177 .
[Pergolizzi 2016] Pergolizzi, G.; Wagner, G.K.; Bowater, R.P. Biochemical and structural characterisation of DNA ligases from bacteria and archaea (2016), Biosci. Rep., 36, e00391 .
[Shapiro 2014] Shapiro, A.B. Complete steady-state rate equation for DNA ligase and its use for measuring product kinetic parameters of NAD+-dependent DNA ligase from Haemophilus influenzae (2014), BMC Res. Notes, 7, 287 .
[Sorci 2014] Sorci, L.; Ruggieri, S.; Raffaelli, N. NAD homeostasis in the bacterial response to DNA/RNA damage (2014), DNA Repair, 23, 17-26 .
[Giroux 2015] Giroux, X.; MacNeill, S.A. Inhibiting NAD+-dependent DNA ligase activity with 2-(cyclopentyloxy)-5'-deoxyadenosine (CPOdA) offers a new tool for DNA replication and repair studies in the model archaeon Haloferax volcanii (2015), FEMS Microbiol. Lett., 362, pii: fnv181 .
[Korycka-Machala 2017] Korycka-Machala, M.; Nowosielski, M.; Kuron, A.; Rykowski, S.; Olejniczak, A.; Hoffmann, M.; Dziadek, J. Naphthalimides selectively inhibit the activity of bacterial, replicative DNA ligases and display bactericidal effects against tubercle bacilli (2017), Molecules, 22, pii: E154 .
[Chauleau 2016] Chauleau, M.; Shuman, S. Kinetic mechanism and fidelity of nick sealing by Escherichia coli NAD+-dependent DNA ligase (LigA) (2016), Nucleic Acids Res., 44, 2298-2309 .
[Yadav 2015] Yadav, N.; Khanam, T.; Shukla, A.; Rai, N.; Hajela, K.; Ramachandran, R. Tricyclic dihydrobenzoxazepine and tetracyclic indole derivatives can specifically target bacterial DNA ligases and can distinguish them from human DNA ligase I (2015), Org. Biomol. Chem., 13, 5475-5487 .
[Pergolizzi 2015] Pergolizzi, G.; Cominetti, M.M.; Butt, J.N.; Field, R.A.; Bowater, R.P.; Wagner, G.K. Base-modified NAD and AMP derivatives and their activity against bacterial DNA ligases (2015), Org. Biomol. Chem., 13, 6380-6398 .
[Hale 2015] Hale, M.; Brassington, C.; Carcanague, D.; Embrey, K.; Eyermann, C.; Giacobbe, R.; Gingipalli, L.; Gowravaram, M.; Harang, J.; Howard, T.; Ioannidis, G.; Jahic, H.; Kutschke, A.; Laganas, V.; Loch, J.; Miller, M.; Murphy-Benenato, K.; Oguto, H.; Otterbein, L-; Patel, S.J.; Sapiro, A.B.; Boriack-Sjodin, A. From fragments to leads Novel bacterial NAD+-dependent DNA ligase inhibitors (2015), Tetrahedron Lett., 56, 3108-3112 .